MNXR172902: trans-aconitate 3-methyltransferase

Reaction: 2R,3R)/(2S,3S)-3-Isopropylmalate (MNXM1100226) + (S)-S-adenosyl-L-methionine (MNXM1363766) = S-adenosyl-L-homocysteine (MNXM1102167) + Unknown (MNXM1104963)
Not balanced or not checked.
Compounds:
- 2R,3R)/(2S,3S)-3-Isopropylmalate (MNXM1100226; sabiorkM:31180)
- (S)-S-adenosyl-L-methionine (MNXM1363766; chebi:142094), C15H23N6O5S, charge 1, SMILES C[S@@+](CC[C@H]([NH3+])C(=O)[O-])C[C@H]1O[C@@H](N2C=NC3=C2N=CN=C3N)[C@H](O)[C@@H]1O
- S-adenosyl-L-homocysteine (MNXM1102167; chebi:57856), C14H20N6O5S, charge 0, SMILES NC1=NC=NC2=C1N=CN2[C@@H]1O[C@H](CSCC[C@H]([NH3+])C(=O)[O-])[C@@H](O)[C@H]1O
- Unknown (MNXM1104963; sabiorkM:7)
EC numbers: 2.1.1.145 (trans-aconitate 3-methyltransferase)

The same reaction in each source database:
- SABIO-RK 15129: S-Adenosyl-L-methionine + 2R,3R)/(2S,3S)-3-Isopropylmalate = Unknown + S-Adenosyl-L-homocysteine
